N-methylhistamine
organism not stated, Comparative Toxicogenomics Database, MeSH C048140

Interactions in context:
- N-methylhistamine binds to and results in increased activity of HRH3 protein (PMID 12010879)
